Curated chemical-gene interactions, Comparative Toxicogenomics Database
Organism: Danio rerio

Effects on cell and tissue processes:
- the compound affects embryo development, in Embryo, Nonmammalian (PMID 34838787)
- [the compound affects embryo development] which results in decreased pigmentation, in Embryo, Nonmammalian, Body Regions (PMID 34838787)

Compound: Formoterol Fumarate (MeSH D000068759)
